Pathway figure: Etiology of brain insulin resistance
Paper: Beta cells to brain cells: The pivotal role of insulin and glucose metabolism in Alzheimer's disease. Stanley S. Schwartz, et al. Neuroprotection. 2025 Jun;3(2). PMC12486931, F8
Possible Homo sapiens genes, matched automatically to the figure's text: IDE, GSK3B, MTOR

Caption: Etiology of brain insulin resistance. As brain insulin is primarily derived from the periphery, changes in insulin blood‒brain barrier transport will impact the availability of insulin within the brain. Additionally, degradation by enzymes, including the insulin‐degrading enzyme (IDE), will also contribute to the availability of insulin. Central nervous system cell type expression of the insulin receptor and changes in this expression between the cell types can also impact brain insulin signaling. Cellular distribution of the insulin receptor (i.e., cell surface or internalization) will also impact the ability of a cell to respond to insulin. Finally, any changes in the downstream mediators following activation of the insulin receptor can lead to brain insulin resistance (detailed on right). Figure modified from Rhea et al.85 Created with BioRender.com. Modification permission granted. AKT, Akt serine/threonine kinase; BVR‐A, Biliverdin reductase‐A; FOXO, class O of forkhead box transcription factors; GSK‐3β, glycogen synthase kinase‐3β; IRS, insulin receptor substrate; MAPK, mitogen‐activated protein kinase; mTOR, mammalian target of rapamycin; PI3K, phosphoinositide 3‐kinase; Ras, Ras/Raf/MEK/ERK pathway; SHC, Src homology and collagen pathway; Tau, tubulin‐associated unit
